Neurokinin A
KEGG compound C16097
Also called: Substance K; Neuromedin L

[Properties]
- Formula: C50H80N14O14S
- Exact mass: 1132.5699
- Mol weight: 1133.32
- Sequence: His Lys Thr Asp Ser Phe Val Gly Leu Met-NH2
- Type: Peptide
- Organism: Homo sapiens

[Pathways]
- Neuroactive ligand signaling (map04082)

[Classification]
- Bioactive peptides > Neuropeptides > Tachykinin

[Cross-references]
- PubChem: 47205407
- ChEBI: 80311
- NIKKAJI: J258.433F
